Cytochrome P450 26A1 (gene CYP26A1, UniProt O43174, HMDBP01911, locus 10q23-q24); also called Cytochrome P450 retinoic acid-inactivating 1, Cytochrome P450RAI, Retinoic acid 4-hydroxylase, Retinoic acid-metabolizing cytochrome, hP450RAI

Organism: Homo sapiens
EC: 1.14.13.-
Location: Peripheral membrane protein; Peripheral membrane protein; Endoplasmic reticulum membrane; Microsome membrane
General function: Involved in monooxygenase activity
Specific function: Plays a key role in retinoic acid metabolism. Acts on retinoids, including all-trans-retinoic acid (RA) and its stereoisomer 9-cis-RA. Capable of both 4-hydroxylation and 18- hydroxylation. Responsible for generation of several hydroxylated forms of RA, including 4-OH-RA, 4-oxo-RA and 18-OH-RA
Domains: p450 (PF00067)

Associated metabolites:
Heme; Acitretin (PMID 19934256)

Pathways:
Retinol Metabolism (SMP00074); Vitamin A Deficiency (SMP00336)

Gene Ontology:
Function: electron carrier activity; oxidoreductase activity; iron ion binding; monooxygenase activity; heme binding; ion binding; transition metal ion binding; catalytic activity; binding; metal ion binding; cation binding

References:
PMID 15164054, PMID 9228017, PMID 9716180, PMID 9826557